Enzyme: succinate---CoA ligase (GDP-forming)
EC 6.2.1.4
Class: Ligases > Forming carbon-sulfur bonds > Acid-thiol ligases
Systematic name: succinate:CoA ligase (GDP-forming)
Also called: succinyl-CoA synthetase (GDP-forming); succinyl coenzyme A synthetase (guanosine diphosphate-forming); succinate thiokinase (ambiguous); succinic thiokinase (ambiguous); succinyl coenzyme A synthetase (ambiguous); succinate-phosphorylating enzyme (ambiguous); P-enzyme; SCS (ambiguous); G-STK; succinyl coenzyme A synthetase (GDP-forming); succinyl CoA synthetase (ambiguous)

[Reaction]
GTP + succinate + CoA = GDP + phosphate + succinyl-CoA

[Reactions in KEGG]
ITP + Succinate + CoA <=> IDP + Orthophosphate + Succinyl-CoA (R00727)
GTP + Itaconate + CoA <=> GDP + Orthophosphate + Itaconyl-CoA (R02405)
ITP + Itaconate + CoA <=> IDP + Orthophosphate + Itaconyl-CoA (R02406)
GTP + Succinate + CoA <=> GDP + Orthophosphate + Succinyl-CoA (R00432)

[Substrates]
GTP; succinate; CoA

[Products]
GDP; phosphate; succinyl-CoA

[Pathways]
Citrate cycle (TCA cycle) (map00020)
Propanoate metabolism (map00640)
Metabolic pathways (map01100)
Biosynthesis of secondary metabolites (map01110)
Microbial metabolism in diverse environments (map01120)

[Comment]
Itaconate can act instead of succinate, and ITP instead of GTP.

[Orthologs]
succinyl-CoA synthetase beta subunit (LSC2, K01900): human SUCLG2, SUCLA2; budding yeast LSC2; Arabidopsis AT2G20420
succinyl-CoA synthetase alpha subunit (LSC1, K01899): human SUCLG1; budding yeast LSC1; Arabidopsis AT5G08300, AT5G23250

[History]
EC 6.2.1.4 created 1961

[References]
Hager LP. Succinyl CoA synthetase. In: Boyer PD, Lardy H, Myrback K (eds). The Enzymes. 2nd ed. Vol. 6. New York: Academic Press; 1962. p. 387-399.
KAUFMAN S et al. Enzymatic oxidation of alpha-ketoglutarate and coupled phosphorylation. J Biol Chem 203:869-88 (1953) PMID:13084656
MAZUMDER R et al. Purification and properties of hog kidney succinic thiokinase. J Biol Chem 235:2546-50 (1960) PMID:13768680
SANADI DR et al. Guanosine triphosphate, the primary product of phosphorylation coupled to the breakdown of succinyl coenzyme A. Biochim Biophys Acta 14:434-6 (1954) PMID:13181903
